A biochemical reaction

[Equation]
2 NADH + 2 H+ + Oxygen <=> 2 NAD+ + 2 H2O

[Compounds]
- H2O (C00001, H2O)
- NAD+ (C00003, C21H28N7O14P2)
- NADH (C00004, C21H29N7O14P2)
- Oxygen (C00007, O2)
- H+ (C00080, H)

[Substrate-product pairs]
- NAD+ / NADH (RC00001)

Name of this reaction: NADH:oxygen oxidoreductase (H2O-forming)
KEGG reaction R10517

[Enzymes]
- NAD(P)H oxidase (H2O-forming) (EC 1.6.3.2)
- NADH oxidase (H2O-forming) (EC 1.6.3.4)

[Cross-references]
- RHEA: 37802
